FCGR2B: innate immunity interactions
Curated in InnateDB. Organism: Homo sapiens.

- Complex of 3 interactors (physical association). anti tag coimmunoprecipitation, B cell, B-cell lymphoma cell, PMID 23509253
- PLCG1 interacts with FCGR2B (physical association). peptide array, PMID 17474147
- SH2D1A interacts with FCGR2B (physical association). peptide array, PMID 19150402